A glycan

[Properties]
Mass: 1946.7
Composition: (Gal)3 (Glc)1 (GlcNAc)2 (Neu5Ac)3

Name of this glycan: (Gal)3 (Glc)1 (GlcNAc)2 (Neu5Ac)3
KEGG glycan G04128

[Cross-references]
CCSD
GlyTouCan: G06971VR
JCGGDB: JCGG-STR010715
